Pathway figure: Reversal of chemotherapy resistance in gastric cancer with traditional Chinese medicine as sensitizer: potential mechanism of action
Paper: Reversal of chemotherapy resistance in gastric cancer with traditional Chinese medicine as sensitizer: potential mechanism of action. Chencong Zhou, et al. Front Oncol. 2025;15(NA). PMC11882405, F6
Possible Homo sapiens genes, matched automatically to the figure's text: PDK1, PTEN, XIAP, LDHA, HK2

Caption: the PI3K/Akt signaling pathway
